Sulfate transport system permease protein cysT (cysU, b2424, UniProt P16701)

Organism: Escherichia coli K-12 MG1655
Location: Cell inner membrane; Multi-pass membrane protein
General function: Involved in transporter activity
Specific function: Part of the ABC transporter complex cysAWTP (TC 3.A.1.6.1) involved in sulfate/thiosulfate import. Probably responsible for the translocation of the substrate across the membrane

Reactions
Adenosine triphosphate + Water + Sulfate => Adenosine diphosphate + Phosphate + Hydrogen ion + Sulfate + ADP

Metabolites
Adenosine triphosphate; ADP; Hydrogen ion; Molybdate; Phosphate; Selenite; Selenocystathionine; Sulfate; Thiosulfate; Water

Gene Ontology
Component: cell part; integral to membrane; intrinsic to membrane; membrane; membrane part
Function: anion transmembrane transporter activity; inorganic anion transmembrane transporter activity; ion transmembrane transporter activity; substrate-specific transmembrane transporter activity; sulfate transmembrane transporter activity; transmembrane transporter activity; transporter activity; uptake transmembrane transporter activity
Process: anion transport; establishment of localization; inorganic anion transport; ion transport; sulfate transport; transport

References
PMID 9278503, PMID 15919996, PMID 16738553, PMID 2188959, PMID 2188958, PMID 9205837